Relations between molecules in a Homo sapiens pathway from PathBank.
These relations were computed from reaction records, so a cited paper may support only one of the underlying steps.

- CYP2B6 catalyses a step that precedes the step catalysed by CYP2C19, CYP3A5; CYP3A4 [PMID 28478157, 31629065].
- Each of CYP2C19, CYP3A5 catalyses a step that precedes the step catalysed by EPHX1.
- CYP2C8 catalyses a step that precedes the step catalysed by EPHX1 [PMID 15692831, 15915352].
- CYP3A4 catalyses a step that precedes the step catalysed by CYP2C19 [PMID 15560889, 24016712]; CYP3A5 [PMID 12695342, 18191104, 22524704, 26958860, 34189909]; EPHX1 [PMID 12606595, 15692831, 15915352].
- CYP3A7 catalyses a step that precedes the step catalysed by CYP2C19 [PMID 9714305, 15985487]; CYP3A4 [PMID 28478157, 31629065]; CYP3A5, EPHX1.
- 2-Hydroxycarbamazepine is consumed under control of CYP3A4, CYP3A7.
- 3-Hydroxycarbamazepine is consumed under control of CYP2C19, CYP3A4, CYP3A5.
- carbamazepine is consumed under control of CYP2B6, CYP2C19, CYP3A5, CYP3A7; CYP2C8 [PMID 10907977, 12464242, 15286053, 15915352]; CYP3A4 [PMID 10466905, 10907977, 11197575, 12606595, 15286053, 15915352 and 2 more].
- carbamazepine-10,11-epoxide is consumed under control of EPHX1 [PMID 15692831].
- Each of 10-Hydroxycarbazepine, carbamazepine-10,11-epoxide is used to produce (10S,11S)-dihydroxy-10,11-dihydrocarbamazepine.
- 2-Hydroxycarbamazepine is used to produce 2,3-Dihydroxycarbamazepine, 5H-dibenzo[b,f]azepin-2-ol.
- 3-Hydroxycarbamazepine is used to produce 2,3-Dihydroxycarbamazepine.
- carbamazepine is used to produce 3-Hydroxycarbamazepine, carbamazepine-10,11-epoxide.
- oxcarbazepine is used to produce 10-Hydroxycarbazepine.
- 2,3-Dihydroxycarbamazepine is used to produce Carbamazepine-o-quinone.
- 5H-dibenzo[b,f]azepin-2-ol is used to produce 2H-Dibenz[b,f]azepin-2-one.
- CYP2B6 controls production of 3-Hydroxycarbamazepine.
- Each of CYP2C19, CYP3A5 controls production of 2,3-Dihydroxycarbamazepine, carbamazepine-10,11-epoxide.
- CYP2C8 controls production of carbamazepine-10,11-epoxide [PMID 15915352].
- CYP3A4 controls production of 2,3-Dihydroxycarbamazepine, 3-Hydroxycarbamazepine, 5H-dibenzo[b,f]azepin-2-ol; carbamazepine-10,11-epoxide [PMID 12606595, 15915352].
- CYP3A7 controls production of 3-Hydroxycarbamazepine, 5H-dibenzo[b,f]azepin-2-ol, carbamazepine-10,11-epoxide.
- EPHX1 controls production of (10S,11S)-dihydroxy-10,11-dihydrocarbamazepine.

Genes (7): CYP2B6, CYP2C19, CYP2C8, CYP3A4, CYP3A5, CYP3A7, EPHX1
Small molecules (11): (10S,11S)-dihydroxy-10,11-dihydrocarbamazepine; 10-Hydroxycarbazepine; 2,3-Dihydroxycarbamazepine; 2-Hydroxycarbamazepine; 2H-Dibenz[b,f]azepin-2-one; 3-Hydroxycarbamazepine; 5H-dibenzo[b,f]azepin-2-ol; Carbamazepine-o-quinone; carbamazepine; carbamazepine-10,11-epoxide; oxcarbazepine

Pathway: Carbamazepine Metabolism Pathway